NtrC regulon
Laribacter hongkongensis HLHK9, RegPrecise 3

Biological process: Nitrogen assimilation
Effector: Phosphorylated NtrB, signal histidine kinase
Regulator family: Fis
Regulator locus tag: LHK_01906
Regulog: NtrC - Various betaproteobacteria
Regulator type: Transcription factor
Regulation mode: activator (repressor)
Size: 1 genes in 1 operons
Method: comparative genomics reconstruction; positions are relative to the first gene's start codon

Regulated operons:
Operon glnA
  Sites: TGCACCATTGATGTGCA at -255 (score 5.1); TTCACCATTTTGGTGCA at -226 (score 5.4)
  glnA (LHK_01876): Glutamine synthetase type I (EC 6.3.1.2)
